Organism: Bacillus cereus (strain G9842)

Sub-pathway: AMP from ADP
Step 1 of 1: Adenylate kinase, gene adk (BCG9842_B5174), UniProt B7IT40, EC 2.7.4.3
  AMP + ATP = 2 ADP [RHEA:12973]
  Location: Cytoplasm
  Function: Catalyzes the reversible transfer of the terminal phosphate group between ATP and AMP. Plays an important role in cellular energy homeostasis and in adenine nucleotide metabolism.
  Evidence for the pathway: by sequence model

Sub-pathway: AMP from adenine
Step 1 of 1: Adenine phosphoribosyltransferase, gene apt (BCG9842_B0708), UniProt B7IIS0, EC 2.4.2.7
  AMP + diphosphate = 5-phospho-alpha-D-ribose 1-diphosphate + adenine [RHEA:16609]
  Location: Cytoplasm
  Function: Catalyzes a salvage reaction resulting in the formation of AMP, that is energically less costly than de novo synthesis.
  Evidence for the pathway: by sequence model

Pathway: AMP biosynthesis via salvage pathway (purine metabolism) in Bacillus cereus (strain G9842).
